methylphosphonate degradation II (MetaCyc pathway; reactions matched in BKMS-react)

1. ATP + methylphosphonate = alpha-D-ribose 1-methylphosphonate 5-triphosphate + adenine
   enzyme: alpha-D-ribose 1-methylphosphonate 5-triphosphate synthase (EC 2.7.8.37) [Escherichia coli K-12 phnG, phnH, phnI, phnL]
   note: natural substrates
   ids: MetaCyc RXN0-6732; SABIO-RK 15581; BRENDA BR50314
2. 5-phospho-alpha-D-ribose 1,2-cyclic phosphate + H2O = D-ribofuranose 2,5-bisphosphate
   enzyme: phosphoribosyl 1,2-cyclic phosphate 1,2-diphosphodiesterase (EC 3.1.4.57)
   note: natural substrates
   ids: MetaCyc RXN-14995; BRENDA BR51050
3. alpha-D-Ribose 1-methylphosphonate 5-phosphate + S-Adenosyl-L-methionine + Reduced acceptor <=> alpha-D-Ribose 1,2-cyclic phosphate 5-phosphate + Methane + L-Methionine + 5'-Deoxyadenosine + Acceptor
   enzyme: alpha-D-ribose 1-methylphosphonate 5-phosphate C-P-lyase (EC 4.7.1.1) [Escherichia coli K-12 phnJ]
   note: natural substrates, generic
   ids: MetaCyc RXN0-6734
4. alpha-D-ribose 1-methylphosphonate 5-triphosphate + H2O = alpha-D-ribose 1-methylphosphonate 5-phosphate + diphosphate
   enzyme: alpha-D-ribose 1-methylphosphonate 5-triphosphate diphosphatase (EC 3.6.1.63) [Escherichia coli K-12 phnM]
   note: natural substrates
   ids: MetaCyc RXN0-6733; SABIO-RK 15579; BRENDA BR50324
5. D-ribofuranose 2,5-bisphosphate + H2O = D-ribofuranose 5-phosphate + phosphate
   enzyme: phosphoribosyl 1,2-cyclic phosphate 1,2-diphosphodiesterase (EC 3.1.4.57)
   note: natural substrates
   ids: MetaCyc RXN-14996; BRENDA BR51051
Gene names in square brackets are Swiss-Prot proteins with that EC number.